# ZNF320
Organism: Homo sapiens
Identifier: A2RRD8
Protein name: Zinc finger protein 320

Regulation collected from pathway and interaction resources:
Transcription factors without a cited paper, each regulates transcription of ZNF320: STAT1 [JASPAR, KEGG, DoRothEA confidence C]

Intercellular roles and location: intracellular